Regulated entity: ABI2
Type: protein
Organism: Homo sapiens
Identifier: Q9NYB9
Protein name: Abl interactor 2

Curated causal relations that act on it:
NHS (Actin remodeling regulator NHS) up-regulates the activity of ABI2 by binding.
  Evidence (PMID 20332100; Homo sapiens, lens): NHS may preferentially bind one or more Abi's in vivo, and it is also likely that specificity is governed by spatiotemporal expression of both proteins. Abi2 is highly expressed in the lens and plays a pivotal role in the development of the anterior and posterior sutures. This suggests that an NHS–Abi2 interaction may be physiologically important for lens development and that null mutations in the NHS gene could cause congenital cataract by disruption of this interaction and the actin cytoskeleton.